Protein complexes predicted from mass spectrometry experiments, hu.MAP 3.0, confidence level 1 of 6 (1 is the highest)
Organism: Homo sapiens

Complex 00400.1: TTC3, RNF214
Complex 00401.1: TEX28, TMCC1
Complex 00402.1: GRXCR1, FBXO25, SCIN
Complex 00403.1: DUX1, Q96PT4
Complex 00404.1: TMEM158, SEMA4D, P4HTM, IGSF9, BTNL2
Complex 00405.1: YTHDF3, ZC3H7A
Complex 00406.1: TYMP, GPATCH2L
Complex 00407.1: HAP1, CFAP184, TICRR, ETAA1, SMG5
Complex 00408.1: ARHGAP42, GCH1, DNAAF4, DCDC2
Complex 00409.1: HSF1, HSF2, HSF4
Complex 00410.1: SLCO1B3, SLCO1B1
Complex 00411.1: SIN3B, KDM5A, MORF4L2, EMSY, GATAD1, PHF12, MORF4L1
Complex 00412.1: OXLD1, TRMT2B
Complex 00413.1: P0DMV9, MLF2, HERC4, DNAJC7
Complex 00414.1: SDC3, EFNB2, EPHB3
Complex 00415.1: INPPL1, RLBP1, RTL10
Complex 00416.1: CTU2, MORN2, CCDC120
Complex 00417.1: DNAJB1, DNAJB4
Complex 00418.1: TNFRSF10B, GPR3, PROKR1, PCDHAC1
Complex 00419.1: MELTF, SLC25A16
Complex 00420.1: SLC27A1, PBXIP1, RDH14
Complex 00421.1: TSPAN7, DGKQ, HAVCR2
Complex 00422.1: APBA3, IL13RA1, NFX1, RAPGEF6, SCLY, AZI2
Complex 00423.1: FOXP2, FOXP4, FOXP3
Complex 00424.1: ECD, EFTUD2, EAPP, SNRNP40, RSRC1, WDR83, NCDN, AAR2
Complex 00425.1: ZDHHC22, ATP5IF1
Complex 00426.1: SERPINE2, SVOPL
Complex 00427.1: HNRNPA3, HNRNPD
Complex 00428.1: BCL2L1, BCL2L15
Complex 00429.1: SHPRH, RBBP7, PWWP2B, CCDC71
Complex 00430.1: SPACA3, AADAT
Complex 00431.1: MAGEB3, CD200R1
Complex 00432.1: AP2A2, AP2S1, AP2B1, ITSN1, AAGAB, CCDC32, NECAP2, ITSN2, EPS15L1
Complex 00433.1: GPR150, C10orf90
Complex 00434.1: P2RY10, HSD17B7, ABHD17C
Complex 00435.1: ELMOD1, CHAC1
Complex 00436.1: GTF3C1, PNMA2, GTF3C5, GTF3C3
Complex 00437.1: CCS, SOD1
Complex 00438.1: IFI30, DAPK1, PLB1, UBE3B
Complex 00439.1: TMEM169, FICD, ATP23
